Caption: Scheme of Proposed Model for MAPK Cascade Signaling Pathway Leading to NO and Oxidative Bursts.INF1 induces NO burst by means of MEK2-SIPK/NTF4 cascade and oxidative burst by means of MEK2-SIPK/NTF4 and (NPK1)-MEK1-NTF6 cascades. Based on loss-of-function and gain-of-function analyses, SIPK and NTF4 play important roles in NOA1-mediated NO burst and Nb RBOHB–dependent oxidative burst. NTF6 is also responsible for Nb RBOHB–dependent oxidative burst. The question mark indicates unidentified MAPKKK(s).
Paper: MAPK Signaling Regulates Nitric Oxide and NADPH Oxidase-Dependent Oxidative Bursts in Nicotiana benthamiana. Shuta Asai, et al. Plant Cell. 2008 May;20(5):1390-1406. PMC2438462, F8
Pathway figure: MEK2-SIPK/NTF4 and (NPK1)-MEK1-NTF6 cascades
